# aurora kinase A and ninein-interacting protein
KEGG ortholog K16800
Symbol: AUNIP, AIBP

## Functional classification
  KEGG Orthology (KO) > Brite Hierarchies > Protein families: genetic information processing > Chromosome and associated proteins
  Chromosome and associated proteins > Eukaryotic type > Centrosome formation proteins > Spindle formation proteins

## Genes in model organisms
  Homo sapiens (human): AUNIP
  Mus musculus (house mouse): Aunip
  Rattus norvegicus (rat): Aunip
  Danio rerio (zebrafish): aunip

## References
  Lieu AS et al. Functional characterization of AIBp, a novel Aurora-A binding protein in centrosome structure and spindle formation. Int J Oncol 37:429-36 (2010) doi:10.3892/ijo_00000691
